# AC-186
Type: synthetic organic

Targets:
1. Estrogen receptor-α [ESR1] (agonist; pEC50 5.3; human; PMID 23898966)
2. Estrogen receptor-β [ESR2] (agonist, selective; pEC50 8.2; human; PMID 23898966)